A compound

## Properties
* Formula: C19H16N2O
* Exact mass: 288.1263
* Mol weight: 288.34

## Classification
* Anatomical Therapeutic Chemical (ATC) classification > M MUSCULO-SKELETAL SYSTEM > M01 ANTIINFLAMMATORY AND ANTIRHEUMATIC PRODUCTS > M01A ANTIINFLAMMATORY AND ANTIRHEUMATIC PRODUCTS, NON-STEROIDS > M01AB Acetic acid derivatives and related substances > M01AB12 this compound

Name of this compound: Difenpiramide
KEGG compound C17720

## Comment
* ATC code: M01AB12

## Cross-references
* CAS: 51484-40-3
* PubChem: 96024050
* NIKKAJI: J21.384E
